Constitutive CBM signaling in B- and T-cell malignancies
Role of the CARMA1/BCL10/MALT1 complex in lymphoid malignancies. Mélanie Juilland, et al. Curr Opin Hematol. 2016 Jul;23(4):402-409. PMC4900422, F1

Constitutive CBM signaling in B- and T-cell malignancies. Underlying mechanisms include (a) mutations in CD79A or CD79B and CARMA1/CARD11, and self-antigen recognition, (b) self-antigen recognition or mutations upstream of BTK, (c) germline mutations in CARMA1, (d) generation of a MALT1-API2 fusion protein that activates the classical (NF-κB1) and nonclassical (NF-κB2) pathway, (e, f) gain-of function mutations in PLCγ1, PKCβ, or CARMA1, and in frame mutations of the T-cell co-receptor CD28 with ICOS or CTLA-4. In all figure panels, recurrent mutations are indicated with a yellow star. ABC, activated B-cell; ATLL, acute T-cell leukemia/lymphoma; BENTA, B-cell expansion with NF-κB and T-cell anergy; BCR, B-cell receptor; CBM, CARMA1/BCL10/MALT1; CTLA-4, cytotoxic T lymphocyte-associated protein 4; DLBCL, diffuse large B-cell lymphoma; ICOS, inducible costimulator; MALT, mucosa-associated lymphoid tissue; MCL, mantle cell lymphomas; PKC, protein kinase C; TCR, T-cell receptor.

Text mining of the figure suggests these Homo sapiens genes: ICOS, BCR, CD28, CD79A, CD79B, MALT1, LIMA1, BCL10
